Nucleotide Metabolism in an organism that the file does not name
Subsystem of Published model iCB925, a genome-scale metabolic model of an organism that the file does not name. It holds 2 reactions and 2 genes.
The model file names no subsystems; reactions are grouped by the subsystem or pathway that their identifiers have in BiGG, VMH, KEGG or MetaCyc, so a group may be only a fragment of its pathway.

- amp + pppi <=> adp + ppi in the cytoplasm. Adenylate kinase (Inorganic triphosphate) (EC 2.7.4.3), encoded by Cbei_0172.
- atp + nh4 + utp => adp + ctp + 2 h + pi in the cytoplasm. CTP synthase  NH3 (EC 6.3.4.2), encoded by Cbei_0398.